Streptomyces_clavuligerus_model_Sclav_iLT1021_xml (BioModels MODEL2408210002): genome-scale metabolic model of Streptomyces clavuligerus

The model has 1494 reactions, 1162 metabolites and 1018 genes. Metabolites by compartment: cytoplasm 964, extracellular 198.

Subsystems (reactions, genes):
- Reactions with no subsystem: 1009, 940
- Transport reactions: 286, 105
- Exchange and demand reactions: 199, 0